antidiuretic_hormone_model (CellML model, repository biosimulations/biosimulations-physiome)

Antidiuretic Hormone and its control functions. This section calculates the control of antidiuretic hormone secretion and also calculates multiplier factors for control of other aspects of circulatory function by antidiuretic hormone. The major factors that are considered to affect the rate of antidiuretic hormone secretion are (1) a feedback effect of osmotic concentration in the extracellular fluids as determined from the concentration of sodium (CNA), and (2) a feedback effect of arterial pressure (PA).
Encapsulation grouping component containing all the components in the Anti-Diuretic Hormone Model. The inputs and outputs of the Anti-Diuretic Hormone Model must be passed by this component.
AD1, AD2, and AD3: Calculation of a multiplier factor (ADHNA) that determines the effect of the concentration of sodium in the extracellular fluid (CNA) on the secretion of ADH. The lower limit of CNA at which the normal stimulating effect of changes in CNA will affect antidiuretic hormone secretion is equal to CNR. The mathematical steps in Blocks AD1, AD2, and AD3 provide curve shaping effects for the relationship between CNA and ADHNA. AD8: The effect of sodium concentration on ADH secretion (ADHNA) is not allowed to go below zero.
AD1, AD2, and AD3: Calculation of a multiplier factor (ADHNA) that determines the effect of the concentration of sodium in the extracellular fluid (CNA) on the secretion of ADH. The lower limit of CNA at which the normal stimulating effect of changes in CNA will affect antidiuretic hormone secretion is equal to CNR. The mathematical steps in Blocks AD1, AD2, and AD3 provide curve shaping effects for the relationship between CNA and ADHNA.
AD8: The effect of sodium concentration on ADH secretion (ADHNA) is not allowed to go below zero.
AD4, AD5, AD6, and AD7: Calculation of the effect of low levels of arterial pressure to cause secretion of antidiuretic hormone. The mathematical steps in these blocks provide appropriate curve shaping. Zero effect of pressure on ADH secretion occurs whenever the arterial pressure is greater than 85 mm Hg. The factor ADHPAM is the sensitivity control for the overall effect. The output of this set of blocks is ADHPR.

Component osmotic_control_of_ADH_secretion
  ADHNA1 = (CNA - CNR) / (142 - CNR)
  ADHNA = {0 if ADHNA1 < 0; otherwise ADHNA1}
Component pressure_control_of_ADH_secretion
  ADHPA = {ADHPUL if PA1 > ADHPUL; otherwise PA1}
  ADHPR = (ADHPUL - ADHPA)^2 * ADHPAM
Component total_ADH_secretion
  ADH1 = ADHNA + ADHPR + ADHINF
  ADH = {0 if ADH1 < 0; otherwise ADH1}
Component ADH_in_blood
  values: ADHC = ADHC_init
  d(ADHC)/dtime = (ADH - ADHC) / ADHTC
Component ADH_effect_on_nonrenal_vascular_resistance
  ADHMV1 = ADHVUL - (ADHVUL - 1) / ((ADHVLL - 1) / (ADHVLL - ADHVUL) * (ADHC - 1) + 1)
  ADHMV = {ADHVLL if ADHMV1 < ADHVLL; otherwise ADHMV1}
Component ADH_effect_on_kidney
  ADHMK1 = ADHKUL - (ADHKUL - 1) / ((ADHKLL - 1) / (ADHKLL - ADHKUL) * (ADHC - 1) + 1)
  ADHMK = {ADHKLL if ADHMK1 < ADHKLL; otherwise ADHMK1}